L-isoleucine biosynthesis in Flavobacterium psychrophilum (strain ATCC 49511 / DSM 21280 / CIP 103535 / JIP02/86)

Class: Amino-acid biosynthesis

Sub-pathway: L-isoleucine from 2-oxobutanoate
Step 3 of 4: Dihydroxy-acid dehydratase, gene ilvD (FP0449), UniProt A6GWT7, EC 4.2.1.9
  (2R)-2,3-dihydroxy-3-methylbutanoate => 3-methyl-2-oxobutanoate + H2O [RHEA:24809]
  (2R,3R)-2,3-dihydroxy-3-methylpentanoate => (S)-3-methyl-2-oxopentanoate + H2O [RHEA:27694]
  Cofactors: [2Fe-2S] cluster, Mg(2+)
  Evidence for the pathway: by sequence model
